EC 3.1.3.17: [phosphorylase] phosphatase (BRENDA)
Reaction: [phosphorylase a] + 5 H2O = 2 [phosphorylase b] + 4 phosphate
Class: Hydrolases > Acting on ester bonds > Phosphoric-monoester hydrolases
Synonyms: glycogen phosphorylase phosphatase, phosphorylase a phosphatase, phosphorylase phosphatase, PP1, ppase-1, PR-enzyme, protein phosphatase 1, protein phosphatase C, protein phosphatase-1, type 1 protein phosphatase

Wang, Z.X. Influence of substrates on in vitro dephosphorylation of glycogen phosphorylase a by protein phosphatase-1 (1999), Biochem. J., 341, 545-554.
Organisms: Oryctolagus cuniculus
Substrates and products: phosphorylase a + H2O -> phosphorylase b + phosphate
Inhibitors (-): glucose 1-phosphate (inhibits by binding to one subunit of phosphorylase a); glycogen (partially inhibits by binding to one subunit of phosphorylase a)
Source tissue: liver; muscle (skeletal)
pH stability: 6 (unstable below)
Names used: ppase-1

McNall, S.J.; Ballou, L.M.; Villa-Moruzzi, E.; Fischer, E.H. Purification and characterization of phosphorylase phosphatase from rabbit skeletal muscle (1988), Methods Enzymol., 159, 377-390.
Organisms: Oryctolagus cuniculus
Natural substrates and products: the enzyme plays an important role in carbohydrate metabolism by affecting the activity of phosphorylase, glycogen synthase and phosphorylase kinase
Substrates and products: phosphorylase a + H2O -> phosphorylase b + phosphate; phosphorylase kinase + H2O -> phosphate + dephosphorylated phosphorylase kinase (preferentially dephosphorylates the beta subunit over the alpha subunit)
Metals and ions: the inactive enzyme can be activated in two ways: 1. by limited proteolysis with trypsin in presence of Mn2+, 2. activation by an MgATP2--dependent reaction, that also requires a factor known as Fa, which appears to be identical to glycogen synthase kinase-3
Activators (+): the inactive enzyme can be activated in two ways: 1. by limited proteolysis with trypsin in presence of Mn2+, 2. activation by an MgATP2--dependent reaction, that also requires a factor known as Fa, which appears to be identical to glycogen synthase kinase-3
Inhibitors (-): protein (heat stable proteins: inhibitor 1 and 2)
Source tissue: muscle (skeletal)
Subunits: dimer (1 * 31000 regulatory subunit + 1 * 38000 catalytic subunit, SDS-PAGE)
Molecular weight: 31000 Da (1 * 31000 regulatory subunit + 1 * 38000 catalytic subunit, SDS-PAGE); 38000 Da (1 * 31000 regulatory subunit + 1 * 38000 catalytic subunit, SDS-PAGE)
Stability: the 31000 Da regulatory subunit is extremely susceptible to proteolysis, rapidly destroyed by incubation with trypsin

Khatra, B.S. Purification of glycogen-bound high-molecular-weight phosphoprotein phosphatase from rabbit skeletal muscle (1988), Methods Enzymol., 159, 368-377.
Organisms: Oryctolagus cuniculus
Substrates and products: glycogen synthase + H2O -> phosphate + ?; inhibitor 1 + H2O -> phosphate + ?; phosphohistone + H2O -> phosphate + ?; phosphorylase a + H2O -> phosphorylase b + phosphate; phosphorylase kinase + H2O -> phosphate + dephosphorylated phosphorylase kinase; regulatory subunit of cAMP-dependent protein kinase + H2O -> phosphate + ?
Metals and ions: Co2+ (activates); Mn2+ (activates)
Inhibitors (-): ATP; F-; phosphate; protein (heat stable proteins: inhibitor 1 and 2)
Source tissue: muscle

Bollen, M.; Vandenheede, J.R.; Goris, J.; Stalmans, W. Characterization of glycogen-synthase phosphatase and phosphorylase phosphatase in subcellular liver fractions (1988), Biochim. Biophys. Acta, 969, 66-77.
Organisms: Rattus norvegicus
Inhibitors (-): protein (inhibitor type-1)
Localisation: cytosol
Source tissue: liver

Villa-Moruzzi, E.; Heilmeyer, L.M.G. Phosphorylase phosphatase from skeletal muscle membranes (1987), Eur. J. Biochem., 169, 659-667.
Organisms: Oryctolagus cuniculus
Metals and ions: Mn2+ (reactivates inactive catalytic subunit)
Source tissue: muscle

Villa-Moruzzi, E. Purification and inactivation-reactivation of phosphorylase phosphatase from the protein-glycogen complex (1986), Arch. Biochem. Biophys., 247, 155-164.
Organisms: Oryctolagus cuniculus
Inhibitors (-): protein (modulator protein, inhibitor 2)
Source tissue: muscle
Subunits: x * 38000, SDS-PAGE
Molecular weight: 33000 Da (isoenzyme H-1 and H-2, gel filtration); 38000 Da (x * 38000, SDS-PAGE)

Dickey-Dunkirk, S.; Mardaus, M.C.; Killilea, S.D. Identification and partial characterization of bovine heart cytosolic phosphorylase phosphatases (1985), Arch. Biochem. Biophys., 241, 232-242.
Organisms: Bos taurus
Protein: 2 isoenzymes: H-1 and H-2
Substrates and products: phosphorylase a + H2O -> phosphorylase b + phosphate
Activators (+): ethanol (80% ethanol, activation of both isoenzymes, conversion of isoenzyme H-1 to a 35500 Da form and isoenzyme H-2 to a 67000 Da form and a 35500 Da form); the 200000 Da latent enzyme form Fc can be activated with either ATPMg2- and an activating factor Fa or by Mn/trypsin treatment
Localisation: cytosol
Source tissue: heart
Molecular weight: 260000 Da (gel filtration)

Lee, E.Y.C.; Mellgren, R.L.; Aylward, J.H.; Killilea, S.D. Mammalian phosphorylase phosphatase (1978), Biochem. Soc. Trans., 6, 25-29.
Organisms: Bos taurus, Oryctolagus cuniculus
Natural substrates and products: the enzyme is involved in the regulation of glycogen metabolism [Bos taurus]
Substrates and products: phosphorylase a + H2O -> phosphorylase b + phosphate [Bos taurus, Oryctolagus cuniculus]
Source tissue: heart [Bos taurus]; liver [Oryctolagus cuniculus]; muscle (skeletal) [Oryctolagus cuniculus]
Molecular weight: 33400 Da (gel filtration) [Bos taurus]; 35000 Da (gel filtration) [Oryctolagus cuniculus]

Wingender-Drissen, R.; Becker, J.U. Characterization of phosphoprotein phosphatases and phosphorylase phosphatase from yeast (1983), Biochim. Biophys. Acta, 743, 343-350.
Organisms: Saccharomyces cerevisiae
Substrates and products: phosphorylated casein + H2O -> phosphate + ?
Metals and ions: Mg2+ (Km: 0.003 mM, activity is dependent on divalent metal ions, Mg2+ or Mn2+); Mn2+ (Km: 0.006 mM, activity is dependent on divalent metal ions, Mg2+ or Mn2+)
Inhibitors (-): F-; succinate
Specific activity: 407 µmol/min/mg
Molecular weight: 78000 Da (gel filtration)
pH optimum: 6.5-7.5

Gratecos, D.; Detwiler, T.C.; Hurd, S.; Fischer, E.H. Rabbit muscle phosphorylase phosphatase. 1. Purification and chemical properties (1977), Biochemistry, 16, 4812-4817.
Organisms: Oryctolagus cuniculus
Substrates and products: phosphorylase a + H2O -> phosphorylase b + phosphate; troponin I + H2O -> phosphate + ?
Metals and ions: Mn2+ (inactive in absence of Mn2+)
Activators (+): 2-mercaptoethanol (maximal activation at 50 mM, absolute requirement for SH compounds); ascorbic acid (maximal activation at 1 mM); dithiothreitol (maximal activation at 1 mM, absolute requirement for SH compounds)
Inhibitors (-): 2-hydroxyethyl disulfide; 5,5'-dithiobis(2-nitrobenzoic acid); Ca2+ (10 mM, 20% inhibition); cystamine; cystine; D-Pantethine; Disulfides (irreversible inactivation); GSSG; iodoacetamide (50 mM, 30% inhibition after 1 h at 30°C); iodoacetic acid (50 mM, 30% inhibition after 1 h at 30°C); Mg2+ (10 mM, 20% inhibition); Mn2+ (3 mM, 64% inhibition); NaCl (0.1-0.3 M, 40-96% inhibition); poly(L-lysine) (0.001 mM, strong)
Specific activity: 1 µmol/min/mg
Source tissue: muscle
Post-translational modification: no modification (the enzyme is free of bound phosphate, carbohydrate, lipids and nucleic acids)
Molecular weight: 33000 Da (gel filtration)
pH optimum: 7.8
pH range: 6.5-8.7 (about 50% of maximal activity at pH 6.5 and at pH 8.7)
pH stability: 5 (30 min, 90% loss of activity)
Thermal stability: 60 °C (15 min, 50% loss of activity)
Stability: complete inactivation after treatment with 0.3 M perchloric acid or 10% trichloroacetic acid; complete inactivation after treatment with 1% dodecyl sulfate or 0.05% cetyltrimethylammonium bromide or 1 M guanidine-HCl after 15 min; complete inactivation after treatment with 10% w/w pronase at 30°C for 3 h; resistant to trypsin and chymotrypsin and to 8 M urea
Organic solvents: deoxycholate (stable to 0.5% deoxycholate, 24 h); Ethanol (stable to 25% ethanol at -5°C, 3 h); Triton X-100 (stable to 0.5% Triton X-100, 24 h); Tween (stable to 0.1% Tween 20, 40 or 80, 24 h)

Brandt, H.; Capulong, Z.L.; Lee, E.Y.C. Purification and properties of rabbit liver phosphorylase (1975), J. Biol. Chem., 250, 8038-8044.
Organisms: Oryctolagus cuniculus
Substrates and products: phosphorylase a + H2O -> phosphorylase b + phosphate
Inhibitors (-): AMP; Ca2+ (3 mM, 25% inhibition); Mg2+ (3 mM, 37% inhibition)
KM: 0.002 mM for phosphorylase a
kcat: 5.2 s-1 for phosphorylase a
Specific activity: 692 µmol/min/mg (muscle enzyme); 2086 µmol/min/mg (liver enzyme)
Source tissue: liver; muscle
Subunits: monomer (1 * 34000, SDS-PAGE)
Molecular weight: 34000 Da (sucrose density gradient ultracentrifugation); 35000 Da (gel filtration)
pH optimum: 6.9-7.4
Storage: -28°C, 60% glycerol, stable for 10 months

Killilea, S.D.; Aylward, J.H.; Mellgren, R.L.; Lee, E.Y.C. Purification and properties of bovine myocardial phosphorylase phosphatase (protein phosphatase C) (1978), Arch. Biochem. Biophys., 191, 638-646.
Organisms: Bos taurus
Substrates and products: histone + H2O -> ?; histone + H2O -> phosphate + ?; lysine-rich histone + H2O -> phosphate + ?; phosphorylase a + H2O -> phosphorylase b + phosphate; protamine + H2O -> phosphate + ?
KM: 0.0029 mM for phosphorylase a; 0.046 mM for histone
kcat: 3.3 s-1 for histone
Specific activity: 7.9 µmol/min/mg
Source tissue: myocardium
Subunits: monomer (1 * 34800, SDS-PAGE)
Molecular weight: 33400 Da (gel filtration); 34800 Da (1 * 34800, SDS-PAGE)
pH optimum: 7-7.5
Names used: protein phosphatase C

Detwiler, T.C.; Gratecos, D.; Fischer, E.H. Rabbit muscle phosphorylase phosphatase. 2. Kinetic properties and behavior in glycogen particles (1977), Biochemistry, 16, 4818-4823.
Organisms: Oryctolagus cuniculus
Activators (+): glucose (50 mM, activates); glucose 6-phosphate (0.25 mM, activates)
Inhibitors (-): AMP (insensitive in undiluted protein-glycogen complex, inhibition after 95% dilution); GMP; phosphate; phosphorylase b; UDP-glucose; UTP
Source tissue: muscle

Stephenson, G.M.M. A comparison study of the microsomal S6 phosphatase and phosphorylase phosphatase activities in rat liver (1991), Arch. Biochem. Biophys., 289, 324-328.
Organisms: Rattus norvegicus
Metals and ions: Mn2+ (1 mM, stimulation)
Inhibitors (-): F- (22 mM NaF); glycerophosphate; Mg2+ (10 mM); synthetic peptide analog of ribosomal protein S6 (0.2 mM S6229-239, 50% inhibition); ZnCl2 (10 mM)
Ki: 0.2 mM for synthetic peptide analog of ribosomal protein S6 (S6229-239)
Localisation: microsome
Source tissue: liver

Nyomba, B.; Brautigan, D.L.; Schlender, K.K.; Wang, W.; Bogardus, C.; Mott, D.M. Deficiency in phosphorylase phosphatase activity despite elevated protein phosphatase type-1 catalytic subunit in skeletal muscle from insulin-resistant subjects (1991), J. Clin. Invest., 88, 1540-1545.
Organisms: Homo sapiens
Natural substrates and products: reduction in total protein phosphatase type-1 activity, but increase in the immunoreactive protein phosphatase type-1 catalytic subunit in association with insulin resistance

Mori, H.; Stone, K.; Mott, D.M. Trypsin-Mn2+-resistant form of type 1 protein phosphatase in human muscle (1994), Am. J. Physiol., 266, E574-E582.
Organisms: Homo sapiens
Inhibitors (-): elevated enzyme activity observed in extracts of insulin-resistant compared to insulin-sensitive subjects is caused by an inhibitor of extract enzyme activity that sediments with the GM pellet and is more active in the insulin-sensitive subjects
Source tissue: muscle

Barron, J.T.; Kopp, S.J. Phosphorylase b kinase and phosphorylase a phosphatase activities in contracting vascular smooth muscle: stimulation by fatty acid (1991), Biochim. Biophys. Acta, 1073, 550-554.
Organisms: Sus scrofa
Natural substrates and products: the enzyme is subject to regulation during contractile activation of the muscle
Source tissue: carotid artery

Csortos, C.; Farkas, I.; Sparks, L.; Banyasz, T.; Kovacs, T.; Gergely, P. Phosphorylase phosphatase activities of rat liver in streptozotocin-diabetes (1990), Biochim. Biophys. Acta, 1052, 235-241.
Organisms: Rattus norvegicus
Natural substrates and products: the higher levels of cytosolic phosphatase-1 in diabetic rat liver can be a consequence of the dissociation of the catalytic subunit of protein phosphatase-1 and the glycogen-binding subunit in rat liver
Localisation: cytosol
Source tissue: liver
Molecular weight: 160000 Da (gel filtration)

Zhang, Z.; Bai, G.; Deans-Zirattu, S.; Browner, M.F.; Lee, E.Y.C. Expression of the catalytic subunit of phosphorylase phosphatase (protein phosphatase-1) in Escherichia coli (1992), J. Biol. Chem., 267, 1484-1490.
Organisms: Oryctolagus cuniculus
Substrates and products: phosphorylase a + H2O -> phosphorylase b + phosphate
Metals and ions: Mn2+ (required)
Inhibitors (-): microcystin-LR; okadaic acid; protein (modulator protein, inhibitor 2)
Source tissue: muscle (skeletal)
Subunits: x * 37000, SDS-PAGE; monomer
Molecular weight: 37000 Da (x * 37000, SDS-PAGE)
Cloning: expression in Escherichia coli. Expression of the enzyme in the pET3a vector results in the expression of the enzyme as an insoluble aggregate. The vector with the trp-lac hybrid promotor the enzyme is expressed as a soluble protein at levels of 3-4% of the soluble Escherichia coli protein
Purification: recombinant enzyme

Chistova, N.; Galabova, D. Phosphorylase phosphatase activity in Saccharomyces cervisiae 257 (1998), Z. Naturforsch. C, 53, 951-956.
Organisms: Saccharomyces cerevisiae, Saccharomyces cerevisiae 257
Substrates and products: histone II-A + H2O -> phosphate + ? [Saccharomyces cerevisiae, Saccharomyces cerevisiae 257]; phosphorylase a + H2O -> phosphorylase b + phosphate [Saccharomyces cerevisiae, Saccharomyces cerevisiae 257]; phosphorylated casein + H2O -> phosphate + ? [Saccharomyces cerevisiae, Saccharomyces cerevisiae 257]
Activators (+): p-nitrophenyl phosphate (slight stimulation) [Saccharomyces cerevisiae]
Inhibitors (-): heparin [Saccharomyces cerevisiae]

Browne, G.J.; Delibegovic, M.; Keppens, S.; Stalmans, W.; Cohen, P.T.W. The level of the glycogen targeting regulatory subunit R5 of protein phosphatase 1 is decreased in the livers of insulin-dependent diabetic rats and starved rats (2001), Biochem. J., 360, 449-459.
Organisms: Rattus norvegicus
Protein: male Wistar rats
Natural substrates and products: subunit interaction, role in controle and regulation, overview
Substrates and products: glycogen phosphorylase + H2O -> ?
Metals and ions: no bivalent metal ions required
Activators (+): Insulin (induces the enzyme in diabetic rats)
Inhibitors (-): withholding food decreases the enzyme activity in rats
Specific activity: 0.000053 µmol/min/mg (liver lysate); 0.00422 µmol/min/mg (glycogen fraction)
Localisation: the enzyme is glycogen-bound via a glycogen-targeting subunit
Source tissue: liver
Subunits: subunit interaction, role in controle and regulation, overview
pH optimum: 7.5 (assay at)
Temperature optimum: 30 °C (assay at)
Names used: PP1; protein phosphatase 1

Rozi, A.; Jia, Y. A theoretical study of effects of cytosolic Ca2+ oscillations on activation of glycogen phosphorylase (2003), Biophys. Chem., 106, 193-202.
Organisms: Homo sapiens
Natural substrates and products: glycogen phosphorylase a + H2O -> glycogen phosphorylase b + phosphate (inactivation of the substrate enzyme as part of the phosphorylation-dephosphorylation cycle for regulation of glycogen phosphorylase activity)
Substrates and products: glycogen phosphorylase a + H2O -> glycogen phosphorylase b + phosphate
Metals and ions: Ca2+ (oscillation of cytosolic Ca2+, has an important regulatory function in the phosphorylation-dephosphorylation cycle for regulation of glycogen phosphorylase activity, overview)
Source tissue: hepatocyte; liver
Names used: phosphorylase phosphatase

Zhang, T.; Wang, S.; Lin, Y.; Xu, W.; Ye, D.; Xiong, Y.; Zhao, S.; Guan, K.L. Acetylation negatively regulates glycogen phosphorylase by recruiting protein phosphatase 1 (2012), Cell Metab., 15, 75-87.
Organisms: Mus musculus
Natural substrates and products: glycogen phosphorylase a + H2O -> glycogen phosphorylase b + phosphate (the enzyme dephosphorylates serine-15 and converts the active a form of glycogen phosphorylase to unphosphorylated inactive b form)
Function: metabolism (the enzyme regulates glycogen metabolism by inhibiting glycogen phosphorylase activity and activating glycogen synthase activity)
Source tissue: liver
Names used: PP1; protein phosphatase-1